sema3h (ZFIN:ZDB-GENE-990715-8)
GO-CAM causal activity model. Organism: Danio rerio.

Annotated activities:
- sema3h has neuropilin binding [direct assay: PMID 31349972]